Organism: Homo sapiens

Regulation collected from pathway and interaction resources:
RCOR1 (REST corepressor 1) activates [this gene product] [BioGRID, DIP, HINT, HPRD, IntAct, Lit-BM-17, SIGNOR, SPIKE; PMID 16885027, 21142040, 26226427, 16956976, 17687328, 21300290, 16079794, 16140033, 17529991, 17537733, 17569509, 18806873, 19703393, 20164337, 20389281, 20415477, 21258344, 23721412, 24111946, 24715612, 25173853, 27094131, 27277658, 27626075, 28186755, 28186757, 28336409, 29949906, 32149225, 32166890, 32396821, 32435381, 32882276, 33034194, 33754721, 33961781, 34031383, 35525212, 35856020, 11102443, 11171972, 12032298, 21602794, 21670149, 22143567, 24217620, 17218267]
PHF21A (PHD finger protein 21A) inhibits [this gene product] [HINT, HPRD, SIGNOR, Wang; PMID 15325272, 17687328, 26751641, 16140033]
CSNK2A1 (Casein kinase II subunit alpha) activates [this gene product] [ELM, HINT, PhosphoSite, SIGNOR, iPTMnet; PMID 25999347, 24486797, 32707033]
PRKCA (Protein kinase C alpha type) activates [this gene product] [REACH, SIGNOR, Sparser; PMID 27572339, 29395062, 30866496]
GSK3B (Glycogen synthase kinase-3 beta) activates [this gene product] [PhosphoSite, REACH, RLIMS-P, SIGNOR, Sparser, iPTMnet; PMID 27501329, 32723561]
GTF2I (General transcription factor II-I) activates [this gene product] [SIGNOR; PMID 12493763, 21282467]
ASXL3 (Putative Polycomb group protein ASXL3) inhibits [this gene product] [SIGNOR; PMID 25450400]
ATR (Serine/threonine-protein kinase ATR) acts on [this gene product] [SPIKE; PMID 17478428]
BRMS1 (Breast cancer metastasis-suppressor 1) activates [this gene product] [SIGNOR; PMID 30416854]
CSNK1A1 (Casein kinase I isoform alpha) acts on [this gene product] [PhosphoSite, RLIMS-P, Sparser; PMID 27501329]
ESCO1 (N-acetyltransferase ESCO1) activates [this gene product] [SPIKE; PMID 20331966]
KDM4C (Lysine-specific demethylase 4C) activates [this gene product] [SIGNOR; PMID 29207681]
PLK1 (Serine/threonine-protein kinase PLK1) acts on [this gene product] [PhosphoSite, REACH, RLIMS-P, Sparser; PMID 28344766]
PPM1D (Protein phosphatase 1D) inhibits [this gene product] [REACH, SIGNOR; PMID 25999347]
PRKCQ (Protein kinase C theta type) inhibits [this gene product] [REACH, SIGNOR; PMID 29311580]
SUMO2 (Small ubiquitin-related modifier 2) activates [this gene product] [SPIKE; PMID 19394292]
AR (Androgen receptor) induces transcription of [this gene product] [ExTRI, HTRIdb; PMID 16079795, 22052438, 20610535]
EPAS1 (Endothelial PAS domain-containing protein 1) represses transcription of [this gene product] [SIGNOR; PMID 32938217]
HIF1A (Hypoxia-inducible factor 1-alpha) represses transcription of [this gene product] [SIGNOR; PMID 32938217]
hsa-miR-155-5p targets the mRNA of [this gene product] [miRTarBase; PMID 32908449]
HOTAIR acts on [this gene product] [LncRNADisease, lncrnadb; PMID 20616235, 21256239, 21496640]
Phosphorylation at Ser111 by PRKCA [REACH, SIGNOR, Sparser; PMID 27572339, 29395062, 30866496]; PRKCQ [REACH, SIGNOR; PMID 29311580]
Phosphorylation at Ser126 by PLK1 [PhosphoSite, REACH, RLIMS-P, Sparser; PMID 28344766]
Dephosphorylation at Ser131 by PPM1D [SIGNOR; PMID 25999347]
Phosphorylation at Ser131 by CSNK2A1 [PhosphoSite, SIGNOR; PMID 25999347]
Dephosphorylation at Ser137 by PPM1D [SIGNOR; PMID 25999347]
Phosphorylation at Ser137 by CSNK2A1 [PhosphoSite, SIGNOR; PMID 25999347]
Phosphorylation at Ser683 by GSK3B [PhosphoSite, REACH, RLIMS-P, SIGNOR, Sparser; PMID 27501329, 32723561]
Phosphorylation at Ser687 by CSNK1A1 [PhosphoSite, RLIMS-P, Sparser; PMID 27501329]
Binding partners, no direction known: ASCC2 [HPRD, SPIKE; PMID 16169070]; ATP5MF [HPRD, SPIKE; PMID 16169070]; CCDC90B [HPRD, SPIKE; PMID 16169070]; CDC5L [HINT, IntAct, Lit-BM-17, SPIKE; PMID 20467437, 17043677, 31413325, 17145710]; CHD1 [DIP, HINT, IntAct; PMID 26751641]; GDF9 [HPRD, SPIKE; PMID 16169070]; H3C13 [BioGRID, HINT, Lit-BM-17; PMID 15620353, 17687328]; HDAC1 [HINT, HPRD; PMID 17687328, 19703393, 21258344, 23752268, 26496610, 33961781, 35271311, 12493763]; HDAC3 [HINT, IntAct; PMID 21258344, 23752268]; IMMT [HPRD, Lit-BM-17, SPIKE; PMID 16169070, 16713569]; [this gene product] [HINT, IntAct, Lit-BM-17; PMID 36321378, 23455924, 21937684]; KRT33B [HuRI, IntAct; PMID 23455924, 32296183]; MBD3 [HINT, Lit-BM-17; PMID 19703393, 21937684, 23455924]; MYC [HuRI, IntAct; PMID 23455924, 32296183]; NR2E1 [HINT, IntAct; PMID 18391013, 28420882, 36321378]; RCOR3 [HINT, HuRI, Lit-BM-17; PMID 21258344, 24820421, 23455924]; SETDB1 [HPRD, SPIKE; PMID 16169070]; SNAI1 [ELM, HINT, IntAct; PMID 20389281, 20562920, 21300290, 33961781]; SPICE1 [HuRI, IntAct; PMID 23455924, 32296183]; TEX9 [HuRI, IntAct; PMID 23455924, 32296183]; TMEM266 [HINT, HuRI, IntAct; PMID 33961781, 32296183]; TRAF4 [HuRI, IntAct; PMID 23455924, 32296183]; UNC119 [HPRD, SPIKE; PMID 16169070]; ZBED1 [HuRI, IntAct; PMID 21516116, 32296183]

Intercellular roles and location: intracellular, receptor
NetPath pathways: Androgen receptor (AR)

Target: KDM1A
Identifier: O60341
Protein name: Lysine-specific histone demethylase 1A